EC 3.3.2.11: cholesterol-5,6-oxide hydrolase (BRENDA) (part 2 of 2)
Reaction: 5,6alpha-epoxy-5alpha-cholestan-3beta-ol + H2O = 5alpha-cholestane-3beta,5alpha,6beta-triol

Protein in Mus musculus: studied in [Nashed 1985, Watabe 1986]
Natural substrates and products in Mus musculus: 5,6alpha-epoxy-5alpha-cholestan-3beta-ol + H2O -> cholestane-3beta,5alpha,6beta-triol [Nashed 1985]; the enzyme is distinct from the microsomal epoxide hydrolase EC 3.3.2.9, which shows a wider substrate specificity [Nashed 1985]; 5,6alpha-epoxy-5alpha-cholestan-3beta-ol + H2O -> cholestane-3beta,5alpha,6beta-triol (the substrate is a product of lipid peroxidation in the liver) [Watabe 1986]; the enzyme is distinct from the microsomal epoxide hydrolase EC 3.3.2.9, which shows a wider xenobiotic substrate specificity [Watabe 1986]
Substrates and products in Mus musculus: 5,6alpha-epoxy-5alpha-cholestan-3beta-ol + H2O -> cholestane-3beta,5alpha,6beta-triol (the enzyme is equally active with both stereoisomers) [Nashed 1985]; 5,6beta-epoxy-5beta-cholestan-3beta-ol + H2O -> cholestane-3beta,5alpha,6beta-triol (the enzyme is equally active with both stereoisomers) [Nashed 1985]; 5,6alpha-epoxy-5alpha-cholestan-3beta-ol + H2O -> cholestane-3beta,5alpha,6beta-triol [Watabe 1986]
Inhibitors (-) in Mus musculus: Emulgen 108 (complete inactivation) [Watabe 1986]; Emulgen 911 (complete inactivation) [Watabe 1986]; Lubrol Px (complete inactivation) [Watabe 1986]; sodium cholate [Watabe 1986]; Triton WR-1339 [Watabe 1986]; Tween 80 [Watabe 1986]
KM in Mus musculus: kinetics [Nashed 1985]
Specific activity in Mus musculus: 0.00018 µmol/min/mg (liver microsomes, substrate 5,6beta-epoxy-5alpha-cholestan-3beta-ol) [Nashed 1985]; 0.00051 µmol/min/mg (liver microsomes, substrate 5,6alpha-epoxy-5alpha-cholestan-3beta-ol) [Nashed 1985]; 0.00033 µmol/min/mg (liver microsomes) [Watabe 1986]
Localisation in Mus musculus: microsome [Nashed 1985, Watabe 1986]
Source tissue in Mus musculus: liver [Nashed 1985, Watabe 1986]
pH optimum in Mus musculus: 7.4 (assay at) [Nashed 1985, Watabe 1986]
Temperature optimum in Mus musculus: 37 °C (assay at) [Nashed 1985, Watabe 1986]
Purification in Mus musculus: liver microsome preparation [Nashed 1985]; partially from liver by micosome preparation, two steps of gel filtration, separation from the xenobiotic epoxide hydrolase, EC 3.3.2.9 [Watabe 1986]
Names used in Mus musculus: CEHase [Watabe 1986]; cholesterol epoxide hydrolase [Watabe 1986]

Protein in Oryctolagus cuniculus: studied in [Nashed 1985]; New Zealand white rabbits [Oesch 1984]
Natural substrates and products in Oryctolagus cuniculus: 5,6alpha-epoxy-5alpha-cholestan-3beta-ol + H2O -> cholestane-3beta,5alpha,6beta-triol [Nashed 1985]; the enzyme is distinct from the microsomal epoxide hydrolase EC 3.3.2.9, which shows a wider substrate specificity [Nashed 1985, Oesch 1984]; 5,6alpha-epoxy-5alpha-cholestan-3beta-ol + H2O -> cholestane-3beta,5alpha,6beta-triol (the enzyme is highly substrate-specific) [Oesch 1984]
Substrates and products in Oryctolagus cuniculus: 5,6alpha-epoxy-5alpha-cholestan-3beta-ol + H2O -> cholestane-3beta,5alpha,6beta-triol (the enzyme is equally active with both stereoisomers) [Nashed 1985]; 5,6beta-epoxy-5beta-cholestan-3beta-ol + H2O -> cholestane-3beta,5alpha,6beta-triol (the enzyme is equally active with both stereoisomers) [Nashed 1985]
Inhibitors (-) in Oryctolagus cuniculus: 5,6alpha-imino-5alpha-cholestane-3beta-ol (specific inhibition of cholesterol-5,6-epoxide hydrolase) [Oesch 1984]; no inhibition by 1,1,1-trichloropropene oxide [Oesch 1984]
KM in Oryctolagus cuniculus: kinetics [Nashed 1985]
Specific activity in Oryctolagus cuniculus: 0.00004 µmol/min/mg (liver microsomes, substrate 5,6beta-epoxy-5alpha-cholestan-3beta-ol) [Nashed 1985]; 0.00014 µmol/min/mg (liver microsomes, substrate 5,6alpha-epoxy-5alpha-cholestan-3beta-ol) [Nashed 1985]
Localisation in Oryctolagus cuniculus: microsome [Nashed 1985, Oesch 1984]
Source tissue in Oryctolagus cuniculus: liver [Nashed 1985, Oesch 1984]
pH optimum in Oryctolagus cuniculus: 7.4 (assay at) [Nashed 1985]
Temperature optimum in Oryctolagus cuniculus: 37 °C (assay at) [Nashed 1985]
Purification in Oryctolagus cuniculus: liver microsome preparation [Nashed 1985]; from microsomes, separation from EC 3.3.2.9 by immunoprecipitation [Oesch 1984]
Names used in Oryctolagus cuniculus: cholesterol 5alpha,6alpha-oxide hydrolase [Oesch 1984]; EH_CH [Oesch 1984]

Protein in Mesocricetus auratus: studied in [Nashed 1985]
Natural substrates and products in Mesocricetus auratus: 5,6alpha-epoxy-5alpha-cholestan-3beta-ol + H2O -> cholestane-3beta,5alpha,6beta-triol [Nashed 1985]; the enzyme is distinct from the microsomal epoxide hydrolase EC 3.3.2.9, which shows a wider substrate specificity [Nashed 1985]
Substrates and products in Mesocricetus auratus: 5,6alpha-epoxy-5alpha-cholestan-3beta-ol + H2O -> cholestane-3beta,5alpha,6beta-triol (the enzyme is equally active with both stereoisomers) [Nashed 1985]; 5,6beta-epoxy-5beta-cholestan-3beta-ol + H2O -> cholestane-3beta,5alpha,6beta-triol (the enzyme is equally active with both stereoisomers) [Nashed 1985]
KM in Mesocricetus auratus: kinetics [Nashed 1985]
Specific activity in Mesocricetus auratus: 0.0001 µmol/min/mg (liver microsomes, substrate 5,6beta-epoxy-5alpha-cholestan-3beta-ol) [Nashed 1985]; 0.0002 µmol/min/mg (liver microsomes, substrate 5,6alpha-epoxy-5alpha-cholestan-3beta-ol) [Nashed 1985]
Localisation in Mesocricetus auratus: microsome [Nashed 1985]
Source tissue in Mesocricetus auratus: liver [Nashed 1985]
pH optimum in Mesocricetus auratus: 7.4 (assay at) [Nashed 1985]
Temperature optimum in Mesocricetus auratus: 37 °C (assay at) [Nashed 1985]
Purification in Mesocricetus auratus: liver microsome preparation [Nashed 1985]

References:
[Nashed 1985] Nashed, N.T.; Michaud, D.P.; Levin, W.; Jerina, D.M. Properties of liver microsomal cholesterol 5,6-oxide hydrolase (1985), Arch. Biochem. Biophys., 241, 149-162.
[Watabe 1986] Watabe, T.; Ozawa, N.; Ishii, H.; Chiba, K.; Hiratsuka, A. Hepatic microsomal cholesterol epoxide hydrolase: selective inhibition by detergents and separation from xenobiotic epoxide hydrolase (1986), Biochem. Biophys. Res. Commun., 140, 632-637.
[Oesch 1984] Oesch, F.; Timms, C.W.; Walker, C.H.; Guenthner, T.M.; Sparrow, A.; Watabe, T.; Wolf, C.R. Existence of multiple forms of microsomal epoxide hydrolases with radically different substrate specificities (1984), Carcinogenesis, 5, 7-9.